A compound

## Properties
* Formula: C128H238N2O39P2
* Exact mass: 2489.6177
* Mol weight: 2491.19

## Reactions
* Tetradecanoyl-[acp] + Stearoyl-KDO2-lipid IVA <=> this compound + Acyl-carrier protein (R12194, EC 2.3.1.-)
* this compound + H2O <=> 1-Dephospho-KDO2-lipid A + Orthophosphate (R12201, EC 3.1.3.-)

## Pathways
* Lipopolysaccharide biosynthesis (map00540)
* Metabolic pathways (map01100)

## Modules
* KDO2-lipid A modification pathway (M00867)

## Classification
* Lipids > SL  Saccharolipids > SL02 Acylaminosugar glycans

This compound is H. pylori KDO2-lipid A.
KEGG compound C21988

## Cross-references
* PubChem: 384585051
